hpr regulon
Bacillus subtilis subsp. subtilis str. 168, Abasy Atlas

Regulator gene: BSU09990, transcriptional regulator of extracellular protease production, sporulation and bacilysin production (MarR family)

Repressed targets (39):
- epr (BSU38400), minor extracellular protease epr: weak evidence
- ywfG (BSU37690), aspartate aminotransferase: weak evidence
- BSU25760, pseudo: weak evidence
- appF (BSU11370), oligopeptide transport ATP-binding protein AppF: weak evidence
- appD (BSU11360), oligopeptide transport ATP-binding protein AppD: weak evidence
- appC (BSU11400), oligopeptide transport system permease protein AppC: weak evidence
- BSU11382, pseudo: weak evidence
- BSU11381, pseudo: weak evidence
- aprE (BSU10300), subtilisin E: weak evidence
- bacD (BSU37710), alanine-anticapsin ligase BacD: weak evidence
- bacE (BSU37700), bacilysin exporter BacE: weak evidence
- bacB (BSU37730), bacilysin biosynthesis protein BacB: weak evidence
- bacC (BSU37720), bacilysin biosynthesis oxidoreductase: weak evidence
- bacA (BSU37740), bacilysin biosynthesis protein BacA: weak evidence
- hag (BSU35360), flagellin: weak evidence
- phoP (BSU29110), alkaline phosphatase synthesis transcriptional regulatory protein PhoP: weak evidence
- phoR (BSU29100), alkaline phosphatase synthesis sensor protein PhoR: weak evidence
- yvyF (BSU35440), hypothetical protein: weak evidence
- yvyG (BSU35420), hypothetical protein: weak evidence
- fliW (BSU35380), assembly factor of the flagellum: weak evidence
- comFC (BSU35450), ComF operon protein 3: weak evidence
- oppA (BSU11430), oligopeptide ABC transporter binding lipoprotein: weak evidence
- braB (BSU29600), branched-chain amino acid transport system carrier protein BraB: weak evidence
- oppC (BSU11450), oligopeptide transport system permease protein OppC: weak evidence
- oppB (BSU11440), oligopeptide transport system permease protein OppB: weak evidence
- oppD (BSU11460), oligopeptide transport ATP-binding protein OppD: weak evidence
- oppF (BSU11470), oligopeptide transport ATP-binding protein OppF: weak evidence
- yclF (BSU03670), di-tripeptide-proton ABC symporter: weak evidence
- nprE (BSU14700), bacillolysin: weak evidence
- appB (BSU11390), oligopeptide transport system permease protein AppB: weak evidence
- sinR (BSU24610), XRE family transcriptional regulator: weak evidence
- csrA (BSU35370), carbon storage regulator homolog: weak evidence
- comFA (BSU35470), ComF operon protein 1: weak evidence
- comFB (BSU35460), ComF operon protein 2: weak evidence
- sinI (BSU24600), SinR antagonist SinI: weak evidence
- flgK (BSU35410), flagellar hook-associated protein 1: weak evidence
- yviE (BSU35390), hypothetical protein: weak evidence
- flgM (BSU35430), negative regulator of flagellin synthesis: weak evidence
- flgL (BSU35400), flagellar hook-associated protein 3: weak evidence
